MNXR144619: enterobacterial common antigen polymerase (periplasm)

Reaction: (enterobacterial common antigen)2 undecaprenyl-diphosphate (MNXM1137711) + alpha-D-FucNAc4-(1->4)-beta-D-ManNAcA-(1->4)-D-GlcNAc-undecaprenyl diphosphate (MNXM1363916) = (enterobacterial common antigen)3 undecaprenyl-diphosphate (MNXM1137719) + di-trans,octa-cis-undecaprenyl diphosphate (MNXM1364683) + H(+) (MNXM1)
Mass and charge balanced.
EC numbers: 2.4.99

The same reaction in each source database:
- MetaCyc RXN-22044: alpha-D-Fuc4NAc-(1->4)-beta-D-ManNAcA-(1->4)-GlcNAc-PP-Und + (enterobacterial common antigen)2 undecaprenyl-diphosphate => (enterobacterial common antigen)3 undecaprenyl-diphosphate + di-trans,octa-cis-undecaprenyl diphosphate + H+
- ModelSEED rxn08409 (enterobacterial common antigen polymerase (periplasm); ECAP2pp; enterobacterial common antigen polymerase): (enterobacterial common antigen)x2 undecaprenyl-diphosphate + Undecaprenyl-diphospho N-acetylglucosamine-N-acetylmannosaminuronate-N-acetamido-4,6-dideoxy-D-galactose = Bactoprenyl diphosphate + (enterobacterial common antigen)x3 undecaprenyl-diphosphate
